TXNDC15 (Homo sapiens): relations recorded in Comparative Toxicogenomics Database
Gene-to-gene relations here were derived automatically, often by joining two papers through a shared chemical. They need not mean that one gene acts on the other.

TXNDC15 has its expression controlled by NOG [PMID 27188386].
TXNDC15 is affected by N(alpha)-methyl-L-tryptophan [PMID 31054353]; aflatoxin B1 [PMID 27153756]; butanal [PMID 26079696]; copper(II) sulfate [PMID 19549813]; cyclosporin A [PMID 20106945, 25562108, 27989131]; disodium selenite [PMID 18175754]; dorsomorphin [PMID 27188386]; ivermectin [PMID 32959892]; paracetamol [PMID 29067470, 33387578]; quercetin [PMID 21632981]; sunitinib [PMID 31533062]; valproic acid [PMID 19101580, 23179753, 24383497, 25192806, 25979313, 26272509 and 3 more].